microRNA: hsa-miR-6745
Species: Homo sapiens
Database: miRTarBase
Content: experimentally tested microRNA to target interactions; genes are those of the organism named

Weak evidence from HITS-CLIP, PMID 19536157 (2):
SLC38A1 STPG1

Weak evidence from HITS-CLIP, PMID 23313552 (18):
- ADIPOQ (adiponectin, C1Q and collagen domain containing)
- ALDH1B1 (aldehyde dehydrogenase 1 family member B1)
- ANP32B (acidic nuclear phosphoprotein 32 family member B)
- APOBEC3F (apolipoprotein B mRNA editing enzyme catalytic subunit 3F)
- C11orf58 (chromosome 11 open reading frame 58)
- CARD8 (caspase recruitment domain family member 8)
- EVI5 (ecotropic viral integration site 5)
- FBXO45 (F-box protein 45)
- GARIN1A (golgi associated RAB2 interactor 1A)
- GNE (glucosamine (UDP-N-acetyl)-2-epimerase/N-acetylmannosamine kinase)
- INMT (indolethylamine N-methyltransferase)
- LLGL1 (LLGL scribble cell polarity complex component 1)
- LRTOMT (leucine rich transmembrane and O-methyltransferase domain containing)
- MANSC1 (MANSC domain containing 1)
- MRPL10 (mitochondrial ribosomal protein L10)
- YME1L1 (YME1 like 1 ATPase)
- ZNF641 (zinc finger protein 641)
- ZYG11A (zyg-11 family member A, cell cycle regulator)

Weak evidence from HITS-CLIP, PMID 23706177 (1):
OGFRL1

Weak evidence from HITS-CLIP, PMID 23824327 (16):
- ABI2 (abl interactor 2)
- AFG2A (AAA ATPase AFG2A)
- CD226 (CD226 molecule)
- CEP97 (centrosomal protein 97)
- CERT1 (ceramide transporter 1)
- DSN1 (DSN1 component of MIS12 kinetochore complex)
- LRRC47 (leucine rich repeat containing 47)
- NCKIPSD (NCK interacting protein with SH3 domain)
- PCNP (PEST proteolytic signal containing nuclear protein)
- PLEKHA1 (pleckstrin homology domain containing A1)
- PMPCA (peptidase, mitochondrial processing subunit alpha)
- PPP1R15A (protein phosphatase 1 regulatory subunit 15A)
- RASSF9 (Ras association domain family member 9)
- SACK1F (scaffolding CK1 anchoring protein F)
- ZNF107 (zinc finger protein 107)
- ZNF445 (zinc finger protein 445)

Weak evidence from HITS-CLIP, PMID 27418678 (6):
ZSWIM1, PRKAR2A, RHOF, ARL5C, STK4, RBM43

Weak evidence from PAR-CLIP, PMID 20371350 (5):
- CNNM4 (cyclin and CBS domain divalent metal cation transport mediator 4)
- ZNF703 (zinc finger protein 703)
- TPCN2 (two pore segment channel 2)
- QPCT (glutaminyl-peptide cyclotransferase)
- TOB2 (transducer of ERBB2, 2)

Weak evidence from PAR-CLIP, PMID 21572407 (5):
ITGA2, ULK1, ALOX15, H2BC21, TPM3

Weak evidence from PAR-CLIP, PMID 23446348 (22):
- CBX6 (chromobox 6)
- CECR2 (CECR2 histone acetyl-lysine reader)
- GLRX (glutaredoxin)
- GNG4 (G protein subunit gamma 4)
- H1-4 (H1.4 linker histone, cluster member)
- H2AC11 (H2A clustered histone 11)
- H2AC18 (H2A clustered histone 18)
- H2AC19 (H2A clustered histone 19)
- H2AC20 (H2A clustered histone 20)
- H2AC7 (H2A clustered histone 7)
- H2AC8 (H2A clustered histone 8)
- H2BC26 (H2B clustered histone 26)
- H2BC7 (H2B clustered histone 7)
- H3-4 (H3.4 histone, cluster member)
- H3C10 (H3 clustered histone 10)
- H3C2 (H3 clustered histone 2)
- MAGI3 (membrane associated guanylate kinase, WW and PDZ domain containing 3)
- METTL14 (methyltransferase 14, N6-adenosine-methyltransferase non-catalytic subunit)
- RPP30 (ribonuclease P/MRP subunit p30)
- SGMS2 (sphingomyelin synthase 2)
- TARP (TCR gamma alternate reading frame protein)
- VEGFA (vascular endothelial growth factor A)

Weak evidence from PAR-CLIP, PMID 23592263 (49):
IGF1R ARMCX6 GIGYF1 CYP4A22 HIC2 H3C14 MRRF MRPL12 MEX3A TBC1D19 TAOK1 NFIC BICDL1 SPOUT1 NGFR DNLZ RHOXF2B PNMA8B RNF121 PHF19 PKM TRAF6 GRIN2D SRSF1 SLC35H1
BCL7A SNAPIN TMBIM6 HMX1 CSNK1E KMT5A PRRT2 ARMH3 CCDC6 CYP2B6 H3C15 RASL10B CHAC1 RNPS1 NFIX NLRP6 SETD5 RTN4RL2 UBTF ECSIT PACSIN1 MNT CYP4A11 MSN

Weak evidence from PAR-CLIP, PMID 24398324 (5):
- USH1G (USH1 protein network component sans)
- MAPK6 (mitogen-activated protein kinase 6)
- ANKRD45 (ankyrin repeat domain 45)
- TXNIP (thioredoxin interacting protein)
- FZD6 (frizzled class receptor 6)

Weak evidence from PAR-CLIP, PMID 26701625 (38):
PTMS, CASKIN2, SRF, GALNT10, CNBP, ADRM1, COL1A1, UBR4, ARL2, RBM28, PTMA, TIMP1, PTPN9, KMT2A, SIRPA, PTPN1, SPRY4, TMEM138, FZR1, PPP2R2A, S100A16, ZMIZ2, SMCR8, YARS1, RETREG2,
MAFK, NUCB1, PLD3, MAFG, BCL2L1, PABPN1, MYH14, DAB2IP, NUP62, GET3, PLEC, PLCD1, FOSL1

Weak evidence from PAR-CLIP, PMID 27292025 (22):
- ACOX1 (acyl-CoA oxidase 1)
- CLPB (ClpB family mitochondrial disaggregase)
- CYP51A1 (cytochrome P450 family 51 subfamily A member 1)
- DR1 (down-regulator of transcription 1)
- GAPVD1 (GTPase activating protein and VPS9 domains 1)
- PDGFB (platelet derived growth factor subunit B)
- PDZD4 (PDZ domain containing 4)
- PLEKHG3 (pleckstrin homology and RhoGEF domain containing G3)
- PPIA (peptidylprolyl isomerase A)
- PRIM1 (DNA primase subunit 1)
- PTGES3L (prostaglandin E synthase 3 like)
- RAB5B (RAB5B, member RAS oncogene family)
- RAB5C (RAB5C, member RAS oncogene family)
- RASSF2 (Ras association domain family member 2)
- SGSM2 (small G protein signaling modulator 2)
- SPCS3 (signal peptidase complex subunit 3)
- SSBP2 (single stranded DNA binding protein 2)
- VDR (vitamin D receptor)
- ZNF549 (zinc finger protein 549)
- ZNF747 (zinc finger protein 747)
- ZNF780B (zinc finger protein 780B)
- ZSCAN22 (zinc finger and SCAN domain containing 22)
